EC 7.2.2.3: P-type Na(+) transporter

Reaction catalysed:
- Na(+)(in) + ATP + H2O = Na(+)(out) + ADP + phosphate + H(+)
Other names: Na(+)-exporting ATPase; Na(+)-transporting ATPase; sodium-exporting ATPase; sodium-translocating P-type ATPase; sodium transport ATPase
Comments:
- A P-type ATPase that undergoes covalent phosphorylation during the transport cycle.
- This enzyme from yeast is involved in the efflux of Na(+), with one ion being exported per ATP hydrolyzed.
- Some forms can also export Li(+) ions. cf. EC 7.2.2.1 and EC 7.2.2.4.
- Formerly EC 3.6.3.7.
Class: Translocases (EC 7.-.-.-) > Catalysing the translocation of inorganic cations (EC 7.2.-.-) > Linked to the hydrolysis of a nucleoside triphosphate (EC 7.2.2.-)
Rhea reactions: Na(+)(in) + ATP + H2O = Na(+)(out) + ADP + phosphate + H(+) (RHEA:14633)
Cofactors recorded on its proteins: Mg(2+) (8)

Swiss-Prot proteins (10 in 7 organisms):
- Marchantia polymorpha (Common liverwort) (Marchantia aquatica): ENA1 (C1L360)
- Physcomitrium patens (Spreading-leaved earth moss) (Physcomitrella patens): ENA1 (Q7XB51)
- Plasmodium falciparum (isolate 3D7): ATP4 (A0A143ZZK9)
- Saccharomyces cerevisiae (strain ATCC 204508 / S288c) (Baker's yeast): ENA1 (P13587), ENA2 (Q01896), ENA5 (Q12691)
- Schizosaccharomyces pombe (strain 972 / ATCC 24843) (Fission yeast): cta3 (P22189)
- Schwanniomyces occidentalis (Yeast) (Debaryomyces occidentalis): ENA1 (O13397), ENA2 (O13398)
- Toxoplasma gondii (strain ATCC 50861 / VEG): ATP4 (B9QMJ0)
